Automatic matches of the figure's words to Homo sapiens gene names (unchecked): MT-CO2, GPX1, BAX

Caption: Neuroprotective effects of resveratrol in AD. The precursor of amyloid protein APP is cleaved sequentially by β- and γ-secretases leading to the production of Aβ and their aggregation. Resveratrol increases the clearance of Aβ peptides through the activation of AMPK. Resveratrol plays an important role in the neuroprotective properties as it reduces Aβ neurotoxicity by phosphorylating PKC-δ. Damaged mitochondria generate ROS which are implicated in apoptosis. iNOS and COX-2 also enhance the production of ROS. Resveratrol exerts antioxidant properties and attenuates oxidative damage by decreasing iNOS and COX-2 levels. Resveratrol also protects mitochondria by increasing the expression of ROS-inactivating enzymes GPx1 as well as SOD1 and by reducing the expression of the ROS-producing enzyme Nox4. Resveratrol also influences the Aβ-induced apoptotic signalling pathway by inhibiting the expression of caspace-3, Bax, FOXO, and p53 by blocking the activation of JNK and by restoring the decrease of Bcl-2 expression, as well as by inhibiting the increase of NF-κB DNA binding. Mitochondrial biogenesis is induced by resveratrol through SIRT1 activation and deacetylation of PGC-1α. Resveratrol was also able to protect hippocampal neurons by alleviating cognitive impairment and reducing neuronal loss via modulating the janus kinases, extracellular signal-regulated kinases, and signal transducers, as well as the signalling pathway of the activators of transcription (JAK/ERK/STAT).
Paper: Mitochondria- and Oxidative Stress-Targeting Substances in Cognitive Decline-Related Disorders: From Molecular Mechanisms to Clinical Evidence. Imane Lejri, et al. Oxid Med Cell Longev. 2019;2019:9695412. PMC6535827, F3
Pathway figure: Neuroprotective effects of resveratrol in AD
